MNXR136439: rbs_89

Reaction: an acyl-CoA(n) + diphosphate + AMP = a fatty-acid(n) + ATP + CoA
Not balanced or not checked.

The same reaction in each source database:
- ModelSEED rxn11042 (rbs_89): ATP + CoA + a fatty-acid(n) = PPi + AMP + an acyl-CoA(n)
